Disease: Choreoacanthocytosis
KEGG disease H01432
Also called: Chorea-acanthocytosis
Category: Nervous system disease

Choreoacanthocytosis (CHAC) is a type of neuroacanthocytosis, a heterogeneous group of hereditary syndromes characterized by the association of neurologic abnormalities with acanthocytic red blood cells. This disease caused by a variety of mutations in the VPS13A gene. The inheritance is mainly autosomal recessive, although apparent sporadic and autosomal dominant instances are also known. VPS13A gene encodes the chorein protein, which is thought to have a role in the change of cellular structures. CHAC is characterized by involuntary movements, cognitive decline, behavioral changes, seizures, and polyneuropathy. Oral-lingual dystonia is a noticeable feature, often resulting in mouth or tongue lacerations. Symptoms typically begin between 20 and 40 years of age, but earlier and later onset occurs as well.

Genes
- VPS13A (vacuolar protein sorting 13 homolog A)

Parent group
- Core neuroacanthocytosis syndromes

Classification
- Human diseases in ICD-11 classification > 03 Diseases of the blood or blood-forming organs > Anaemias or other erythrocyte disorders > Haemolytic anaemias > Congenital haemolytic anaemia > 3A10  Hereditary haemolytic anaemia
- Human diseases in ICD-11 classification > 08 Diseases of the nervous system > Movement disorders > 8A03  Ataxic disorders

Comment
- See also H00832 Core neuroacanthocytosis syndromes.

Cross-references
- ICD-11: 3A10.Y 8A03.1Y
- MeSH: D054546
- OMIM: 200150

References
- Lossos A et al. Early clinical heterogeneity in choreoacanthocytosis. Arch Neurol 62:611-4 (2005) doi:10.1001/archneur.62.4.611
- Ruiz-Sandoval JL et al. Choreoacanthocytosis in a Mexican family. Arch Neurol 64:1661-4 (2007) doi:10.1001/archneur.64.11.1661
- Sokolov E et al. Chorea-acanthocytosis. Pract Neurol 12:40-3 (2012) doi:10.1136/practneurol-2011-000045
